Curated chemical-gene interactions, Comparative Toxicogenomics Database
Organism: Rattus norvegicus

Interactions in context:
- the compound inhibits the reaction [AGT protein results in increased phosphorylation of and results in increased activity of EGFR protein] (PMID 15525798)
- the compound inhibits the reaction [Arachidonic Acid results in increased phosphorylation of and results in increased activity of EGFR protein] (PMID 15525798)
- the compound inhibits the reaction [LHB protein results in increased abundance of Cyclic AMP] (PMID 6430271)
- the compound inhibits the reaction [LHB protein results in increased abundance of Pregnenolone] (PMID 6430271)
- the compound inhibits the reaction [LHB protein results in increased abundance of Testosterone] (PMID 6430271)
- the compound inhibits the reaction [TSHB protein results in increased expression of SLC5A5 mRNA] (PMID 17962351)

Effects on cell and tissue processes:
- the compound inhibits the reaction [Arachidonic Acid results in increased vasoconstriction], in Kidney, Blood Vessels (PMID 12021577)

Compound: 5,8,11,14-Eicosatetraynoic Acid (MeSH D015117)
